Organism: Homo sapiens

Complexes listed under this subunit:
1. [this subunit] x2 [PDB; PDB:9gdk, PDB:5fzo, PDB:2ypd]

Subunit: JMJD1C